Organism: Escherichia coli K-12 MG1655
Location: Cell inner membrane; Multi-pass membrane protein (Potential)
General function: Involved in amino acid transmembrane transporter activity
Specific function: May be involved in fructoselysine transport

Protein: Putative fructoselysine transporter frlA (frlA, Z4731, UniProt Q8X845)